Organism: Escherichia coli K-12 MG1655
Source: RegulonDB 14.5
Regulator type: transcription factor
Targets: 6 genes (6 activated, 0 repressed, 0 both)
Site symmetry: inverted-repeat
Sequences: binding site in capitals, flanks in lower case

Regulated transcription units and genes:
- yiaT: yiaT, outer membrane protein YiaT
    activator, site ccaattatatATAATTTTATATATTACTatataaatat at -95.5 from the first gene; confirmed evidence (manually curated inference based on sequence pattern discovery; high-throughput genomic selex-chip evidence; binding of purified proteins; gene expression analysis). PMID 35438626
- yiaWV: yiaW, DUF3302 domain-containing protein YiaW; yiaV, putative membrane fusion protein YiaV
    activator, site aagtatataaAAAACAATATGTCGTTATataaataagg at -88.5 from the first gene; confirmed evidence (manually curated inference based on sequence pattern discovery; high-throughput genomic selex-chip evidence; binding of purified proteins; gene expression analysis). PMID 35438626
- waaP: waaP, lipopolysaccharide core heptose (I) kinase
    activator, site tcgtacattaCGCTTTGAACTGTCCGGGAAAAGCTATTTTCTTAAATGGCACAAGGGgacgacatta at 137.0 from the first gene; weak evidence (chip-exo evidence used in manual assertion; high-throughput rna-seq evidence). PMID 35508583, 34428301
- adeP: adeP, adenine:H+ symporter
    activator, site tttcgtagagCCGATTTGCGCAACGCAATCGTTGCCGTATAAGTaaatccaata at -110.5 from the first gene; weak evidence (chip-exo evidence used in manual assertion; high-throughput rna-seq evidence). PMID 35508583, 34428301
- gltD: gltD, glutamate synthase subunit GltD
    activator, site ttagctcaatTCGGCGATGACCTGGATCAATCGTCCCGGCCTgcttttatca at -5076.5 from the first gene; weak evidence (chip-exo evidence used in manual assertion; high-throughput rna-seq evidence). PMID 35508583, 34428301

Regulon: YiaU regulon
Encoded by: yiaU
Also called: YiaU; LpsR; CsuR
Active forms: YiaU
